Reaction: ATP + L-serine + L-methionine = ADP + Ser-Met + phosphate
Not balanced or not checked.
Compounds:
- ATP (MNXM3; chebi:30616), C10H12N5O13P3, charge -4, SMILES NC1=NC=NC2=C1N=CN2[C@@H]1O[C@H](COP(=O)([O-])OP(=O)([O-])OP(=O)([O-])[O-])[C@@H](O)[C@H]1O
- L-serine (MNXM737787; chebi:33384), C3H7NO3, charge 0, SMILES [NH3+][C@@H](CO)C(=O)[O-]
- L-methionine (MNXM738804; chebi:57844), C5H11NO2S, charge 0, SMILES CSCC[C@H]([NH3+])C(=O)[O-]
- ADP (MNXM40333; chebi:456216), C10H12N5O10P2, charge -3, SMILES NC1=NC=NC2=C1N=CN2[C@@H]1O[C@H](COP(=O)([O-])OP(=O)([O-])[O-])[C@@H](O)[C@H]1O
- Ser-Met (MNXM732576; seedM:cpd15628)
- phosphate (MNXM9; chebi:43474), HO4P, charge -2, SMILES [H]OP(=O)([O-])[O-]

The same reaction in each source database:
- ModelSEED: ATP + L-Serine + L-Methionine = ADP + Phosphate + H+ + Ser-Met

Names: L-amino acid ligase (Ser-Met); LAAL21

Source identifiers: ModelSEED rxn09910
MetaNetX MNXR145360
